Operon: rne
Organism: Escherichia coli K-12 MG1655
Source: RegulonDB 14.5
Location: 1141182-1144367, reverse strand
Promoter sequences: the transcription start is the capital letter

Genes in order:
1. rne (b1084): ribonuclease E

Transcription units:
- rne, from promoter rnep1 (sigma70), start -361 from rne, sequence gggtgataaatggtaaaagtcatcttgctataacaaggcttgcagtggaataatgaggccGtttccgtgtccatccttgtt; repressed by ribonuclease E. Strong evidence, PMID 11849544.
- rne, from promoter rnep2 (sigma70), start -395 from rne, sequence tcaccagcaagaagtgaaaaaactgtgagtaagcgggtgataaatggtaaaagtcatcttGctataacaaggcttgcagtg; repressed by ribonuclease E. Strong evidence, PMID 11849544.
- rne, from promoter rnep3 (sigma70), start -506 from rne, sequence cgattctaattagccaacaggattcgcgccactcatttttctatgcttatatttacttttGcaccttattacttcactgcg; repressed by ribonuclease E. Strong evidence, PMID 11849544.
- rne, from promoter rnep4, start -54 from rne, sequence cgataaccgtgaggttggcgacgcgactagacacgaggccatcggttcacacccggaaagGcgttactttgcccgcagctt. Weak evidence.
